Text mining of the figure suggests these Homo sapiens genes: IFNK, IFNG, JAK2, JAK1, TYK2, STAT2, STAT1

Caption: Overlapping type I, II and III IFN signaling pathways. Type I, II and III IFNs signal via distinct receptors (IFNAR, IFNGR and IFNLR, respectively) with signal transduction mediated through JAK/STAT activation. The downstream signaling pathways of the different IFNs overlap, resulting in the production of IFN-stimulated genes following activation of transcriptional response elements in the nucleus (ISREs, IFN-stimulated response elements; GAS, IFNγ activated site). Figure adapted from Amezcua-Guerra et al.
Paper: Targeted therapeutics in SLE: emerging strategies to modulate the interferon pathway. Shereen Oon, et al. Clin Transl Immunology. 2016 May;5(5):e79. PMC4910120, F3
Pathway figure: Overlapping type I, II and III IFN signaling pathways
